Curated chemical-gene interactions, Comparative Toxicogenomics Database (part 86 of 110)
Organism: Homo sapiens

- [NOG protein co-treated with Phenylmercuric Acetate co-treated with the compound co-treated with 4-(5-benzo(1,3)dioxol-5-yl-4-pyridin-2-yl-1H-imidazol-2-yl)benzamide] results in increased expression of PRPF18 mRNA (PMID 27188386)
- [NOG protein co-treated with Phenylmercuric Acetate co-treated with the compound co-treated with 4-(5-benzo(1,3)dioxol-5-yl-4-pyridin-2-yl-1H-imidazol-2-yl)benzamide] results in increased expression of PRR16 mRNA (PMID 27188386)
- [NOG protein co-treated with Phenylmercuric Acetate co-treated with the compound co-treated with 4-(5-benzo(1,3)dioxol-5-yl-4-pyridin-2-yl-1H-imidazol-2-yl)benzamide] results in increased expression of PRRG1 mRNA (PMID 27188386)
- [NOG protein co-treated with Phenylmercuric Acetate co-treated with the compound co-treated with 4-(5-benzo(1,3)dioxol-5-yl-4-pyridin-2-yl-1H-imidazol-2-yl)benzamide] results in increased expression of PRSS12 mRNA (PMID 27188386)
- [NOG protein co-treated with Phenylmercuric Acetate co-treated with the compound co-treated with 4-(5-benzo(1,3)dioxol-5-yl-4-pyridin-2-yl-1H-imidazol-2-yl)benzamide] results in increased expression of PRSS2 mRNA (PMID 27188386)
- [NOG protein co-treated with Phenylmercuric Acetate co-treated with the compound co-treated with 4-(5-benzo(1,3)dioxol-5-yl-4-pyridin-2-yl-1H-imidazol-2-yl)benzamide] results in increased expression of PRSS8 mRNA (PMID 27188386)
- [NOG protein co-treated with Phenylmercuric Acetate co-treated with the compound co-treated with 4-(5-benzo(1,3)dioxol-5-yl-4-pyridin-2-yl-1H-imidazol-2-yl)benzamide] results in increased expression of PSMD7 mRNA (PMID 27188386)
- [NOG protein co-treated with Phenylmercuric Acetate co-treated with the compound co-treated with 4-(5-benzo(1,3)dioxol-5-yl-4-pyridin-2-yl-1H-imidazol-2-yl)benzamide] results in increased expression of PSME4 mRNA (PMID 27188386)
- [NOG protein co-treated with Phenylmercuric Acetate co-treated with the compound co-treated with 4-(5-benzo(1,3)dioxol-5-yl-4-pyridin-2-yl-1H-imidazol-2-yl)benzamide] results in increased expression of PSMG4 mRNA (PMID 27188386)
- [NOG protein co-treated with Phenylmercuric Acetate co-treated with the compound co-treated with 4-(5-benzo(1,3)dioxol-5-yl-4-pyridin-2-yl-1H-imidazol-2-yl)benzamide] results in increased expression of PSTPIP2 mRNA (PMID 27188386)
- [NOG protein co-treated with Phenylmercuric Acetate co-treated with the compound co-treated with 4-(5-benzo(1,3)dioxol-5-yl-4-pyridin-2-yl-1H-imidazol-2-yl)benzamide] results in increased expression of PTAR1 mRNA (PMID 27188386)
- [NOG protein co-treated with Phenylmercuric Acetate co-treated with the compound co-treated with 4-(5-benzo(1,3)dioxol-5-yl-4-pyridin-2-yl-1H-imidazol-2-yl)benzamide] results in increased expression of PTCHD4 mRNA (PMID 27188386)
- [NOG protein co-treated with Phenylmercuric Acetate co-treated with the compound co-treated with 4-(5-benzo(1,3)dioxol-5-yl-4-pyridin-2-yl-1H-imidazol-2-yl)benzamide] results in increased expression of PTGER4 mRNA (PMID 27188386)
- [NOG protein co-treated with Phenylmercuric Acetate co-treated with the compound co-treated with 4-(5-benzo(1,3)dioxol-5-yl-4-pyridin-2-yl-1H-imidazol-2-yl)benzamide] results in increased expression of PTGR1 mRNA (PMID 27188386)
- [NOG protein co-treated with Phenylmercuric Acetate co-treated with the compound co-treated with 4-(5-benzo(1,3)dioxol-5-yl-4-pyridin-2-yl-1H-imidazol-2-yl)benzamide] results in increased expression of PTPRE mRNA (PMID 27188386)
- [NOG protein co-treated with Phenylmercuric Acetate co-treated with the compound co-treated with 4-(5-benzo(1,3)dioxol-5-yl-4-pyridin-2-yl-1H-imidazol-2-yl)benzamide] results in increased expression of PTPRM mRNA (PMID 27188386)
- [NOG protein co-treated with Phenylmercuric Acetate co-treated with the compound co-treated with 4-(5-benzo(1,3)dioxol-5-yl-4-pyridin-2-yl-1H-imidazol-2-yl)benzamide] results in increased expression of PVT1 mRNA (PMID 27188386)
- [NOG protein co-treated with Phenylmercuric Acetate co-treated with the compound co-treated with 4-(5-benzo(1,3)dioxol-5-yl-4-pyridin-2-yl-1H-imidazol-2-yl)benzamide] results in increased expression of PWWP2B mRNA (PMID 27188386)
- [NOG protein co-treated with Phenylmercuric Acetate co-treated with the compound co-treated with 4-(5-benzo(1,3)dioxol-5-yl-4-pyridin-2-yl-1H-imidazol-2-yl)benzamide] results in increased expression of PWWP3B mRNA (PMID 27188386)
- [NOG protein co-treated with Phenylmercuric Acetate co-treated with the compound co-treated with 4-(5-benzo(1,3)dioxol-5-yl-4-pyridin-2-yl-1H-imidazol-2-yl)benzamide] results in increased expression of PXDC1 mRNA (PMID 27188386)
- [NOG protein co-treated with Phenylmercuric Acetate co-treated with the compound co-treated with 4-(5-benzo(1,3)dioxol-5-yl-4-pyridin-2-yl-1H-imidazol-2-yl)benzamide] results in increased expression of PXN mRNA (PMID 27188386)
- [NOG protein co-treated with Phenylmercuric Acetate co-treated with the compound co-treated with 4-(5-benzo(1,3)dioxol-5-yl-4-pyridin-2-yl-1H-imidazol-2-yl)benzamide] results in increased expression of PYCARD mRNA (PMID 27188386)
- [NOG protein co-treated with Phenylmercuric Acetate co-treated with the compound co-treated with 4-(5-benzo(1,3)dioxol-5-yl-4-pyridin-2-yl-1H-imidazol-2-yl)benzamide] results in increased expression of PYROXD1 mRNA (PMID 27188386)
- [NOG protein co-treated with Phenylmercuric Acetate co-treated with the compound co-treated with 4-(5-benzo(1,3)dioxol-5-yl-4-pyridin-2-yl-1H-imidazol-2-yl)benzamide] results in increased expression of QKI mRNA (PMID 27188386)
- [NOG protein co-treated with Phenylmercuric Acetate co-treated with the compound co-treated with 4-(5-benzo(1,3)dioxol-5-yl-4-pyridin-2-yl-1H-imidazol-2-yl)benzamide] results in increased expression of QRFPR mRNA (PMID 27188386)
- [NOG protein co-treated with Phenylmercuric Acetate co-treated with the compound co-treated with 4-(5-benzo(1,3)dioxol-5-yl-4-pyridin-2-yl-1H-imidazol-2-yl)benzamide] results in increased expression of RAB11FIP1 mRNA (PMID 27188386)
- [NOG protein co-treated with Phenylmercuric Acetate co-treated with the compound co-treated with 4-(5-benzo(1,3)dioxol-5-yl-4-pyridin-2-yl-1H-imidazol-2-yl)benzamide] results in increased expression of RAB13 mRNA (PMID 27188386)
- [NOG protein co-treated with Phenylmercuric Acetate co-treated with the compound co-treated with 4-(5-benzo(1,3)dioxol-5-yl-4-pyridin-2-yl-1H-imidazol-2-yl)benzamide] results in increased expression of RAB17 mRNA (PMID 27188386)
- [NOG protein co-treated with Phenylmercuric Acetate co-treated with the compound co-treated with 4-(5-benzo(1,3)dioxol-5-yl-4-pyridin-2-yl-1H-imidazol-2-yl)benzamide] results in increased expression of RAB18 mRNA (PMID 27188386)
- [NOG protein co-treated with Phenylmercuric Acetate co-treated with the compound co-treated with 4-(5-benzo(1,3)dioxol-5-yl-4-pyridin-2-yl-1H-imidazol-2-yl)benzamide] results in increased expression of RAB20 mRNA (PMID 27188386)
- [NOG protein co-treated with Phenylmercuric Acetate co-treated with the compound co-treated with 4-(5-benzo(1,3)dioxol-5-yl-4-pyridin-2-yl-1H-imidazol-2-yl)benzamide] results in increased expression of RAB31 mRNA (PMID 27188386)
- [NOG protein co-treated with Phenylmercuric Acetate co-treated with the compound co-treated with 4-(5-benzo(1,3)dioxol-5-yl-4-pyridin-2-yl-1H-imidazol-2-yl)benzamide] results in increased expression of RAB6A mRNA (PMID 27188386)
- [NOG protein co-treated with Phenylmercuric Acetate co-treated with the compound co-treated with 4-(5-benzo(1,3)dioxol-5-yl-4-pyridin-2-yl-1H-imidazol-2-yl)benzamide] results in increased expression of RAB7A mRNA (PMID 27188386)
- [NOG protein co-treated with Phenylmercuric Acetate co-treated with the compound co-treated with 4-(5-benzo(1,3)dioxol-5-yl-4-pyridin-2-yl-1H-imidazol-2-yl)benzamide] results in increased expression of RABGGTB mRNA (PMID 27188386)
- [NOG protein co-treated with Phenylmercuric Acetate co-treated with the compound co-treated with 4-(5-benzo(1,3)dioxol-5-yl-4-pyridin-2-yl-1H-imidazol-2-yl)benzamide] results in increased expression of RAD51C mRNA (PMID 27188386)
- [NOG protein co-treated with Phenylmercuric Acetate co-treated with the compound co-treated with 4-(5-benzo(1,3)dioxol-5-yl-4-pyridin-2-yl-1H-imidazol-2-yl)benzamide] results in increased expression of RAMP1 mRNA (PMID 27188386)
- [NOG protein co-treated with Phenylmercuric Acetate co-treated with the compound co-treated with 4-(5-benzo(1,3)dioxol-5-yl-4-pyridin-2-yl-1H-imidazol-2-yl)benzamide] results in increased expression of RAP2B mRNA (PMID 27188386)
- [NOG protein co-treated with Phenylmercuric Acetate co-treated with the compound co-treated with 4-(5-benzo(1,3)dioxol-5-yl-4-pyridin-2-yl-1H-imidazol-2-yl)benzamide] results in increased expression of RARB mRNA (PMID 27188386)
- [NOG protein co-treated with Phenylmercuric Acetate co-treated with the compound co-treated with 4-(5-benzo(1,3)dioxol-5-yl-4-pyridin-2-yl-1H-imidazol-2-yl)benzamide] results in increased expression of RASEF mRNA (PMID 27188386)
- [NOG protein co-treated with Phenylmercuric Acetate co-treated with the compound co-treated with 4-(5-benzo(1,3)dioxol-5-yl-4-pyridin-2-yl-1H-imidazol-2-yl)benzamide] results in increased expression of RASGRF2 mRNA (PMID 27188386)
- [NOG protein co-treated with Phenylmercuric Acetate co-treated with the compound co-treated with 4-(5-benzo(1,3)dioxol-5-yl-4-pyridin-2-yl-1H-imidazol-2-yl)benzamide] results in increased expression of RASGRP2 mRNA (PMID 27188386)
- [NOG protein co-treated with Phenylmercuric Acetate co-treated with the compound co-treated with 4-(5-benzo(1,3)dioxol-5-yl-4-pyridin-2-yl-1H-imidazol-2-yl)benzamide] results in increased expression of RASL11B mRNA (PMID 27188386)
- [NOG protein co-treated with Phenylmercuric Acetate co-treated with the compound co-treated with 4-(5-benzo(1,3)dioxol-5-yl-4-pyridin-2-yl-1H-imidazol-2-yl)benzamide] results in increased expression of RASSF6 mRNA (PMID 27188386)
- [NOG protein co-treated with Phenylmercuric Acetate co-treated with the compound co-treated with 4-(5-benzo(1,3)dioxol-5-yl-4-pyridin-2-yl-1H-imidazol-2-yl)benzamide] results in increased expression of RBFA mRNA (PMID 27188386)
- [NOG protein co-treated with Phenylmercuric Acetate co-treated with the compound co-treated with 4-(5-benzo(1,3)dioxol-5-yl-4-pyridin-2-yl-1H-imidazol-2-yl)benzamide] results in increased expression of RBFOX1 mRNA (PMID 27188386)
- [NOG protein co-treated with Phenylmercuric Acetate co-treated with the compound co-treated with 4-(5-benzo(1,3)dioxol-5-yl-4-pyridin-2-yl-1H-imidazol-2-yl)benzamide] results in increased expression of RBM20 mRNA (PMID 27188386)
- [NOG protein co-treated with Phenylmercuric Acetate co-treated with the compound co-treated with 4-(5-benzo(1,3)dioxol-5-yl-4-pyridin-2-yl-1H-imidazol-2-yl)benzamide] results in increased expression of RBM43 mRNA (PMID 27188386)
- [NOG protein co-treated with Phenylmercuric Acetate co-treated with the compound co-treated with 4-(5-benzo(1,3)dioxol-5-yl-4-pyridin-2-yl-1H-imidazol-2-yl)benzamide] results in increased expression of RBM47 mRNA (PMID 27188386)
- [NOG protein co-treated with Phenylmercuric Acetate co-treated with the compound co-treated with 4-(5-benzo(1,3)dioxol-5-yl-4-pyridin-2-yl-1H-imidazol-2-yl)benzamide] results in increased expression of RBMS3 mRNA (PMID 27188386)
- [NOG protein co-treated with Phenylmercuric Acetate co-treated with the compound co-treated with 4-(5-benzo(1,3)dioxol-5-yl-4-pyridin-2-yl-1H-imidazol-2-yl)benzamide] results in increased expression of RBP1 mRNA (PMID 27188386)
- [NOG protein co-treated with Phenylmercuric Acetate co-treated with the compound co-treated with 4-(5-benzo(1,3)dioxol-5-yl-4-pyridin-2-yl-1H-imidazol-2-yl)benzamide] results in increased expression of RCAN1 mRNA (PMID 27188386)
- [NOG protein co-treated with Phenylmercuric Acetate co-treated with the compound co-treated with 4-(5-benzo(1,3)dioxol-5-yl-4-pyridin-2-yl-1H-imidazol-2-yl)benzamide] results in increased expression of RDH10 mRNA (PMID 27188386)
- [NOG protein co-treated with Phenylmercuric Acetate co-treated with the compound co-treated with 4-(5-benzo(1,3)dioxol-5-yl-4-pyridin-2-yl-1H-imidazol-2-yl)benzamide] results in increased expression of REEP5 mRNA (PMID 27188386)
- [NOG protein co-treated with Phenylmercuric Acetate co-treated with the compound co-treated with 4-(5-benzo(1,3)dioxol-5-yl-4-pyridin-2-yl-1H-imidazol-2-yl)benzamide] results in increased expression of RELN mRNA (PMID 27188386)
- [NOG protein co-treated with Phenylmercuric Acetate co-treated with the compound co-treated with 4-(5-benzo(1,3)dioxol-5-yl-4-pyridin-2-yl-1H-imidazol-2-yl)benzamide] results in increased expression of RETREG1 mRNA (PMID 27188386)
- [NOG protein co-treated with Phenylmercuric Acetate co-treated with the compound co-treated with 4-(5-benzo(1,3)dioxol-5-yl-4-pyridin-2-yl-1H-imidazol-2-yl)benzamide] results in increased expression of REV1 mRNA (PMID 27188386)
- [NOG protein co-treated with Phenylmercuric Acetate co-treated with the compound co-treated with 4-(5-benzo(1,3)dioxol-5-yl-4-pyridin-2-yl-1H-imidazol-2-yl)benzamide] results in increased expression of REV3L mRNA (PMID 27188386)
- [NOG protein co-treated with Phenylmercuric Acetate co-treated with the compound co-treated with 4-(5-benzo(1,3)dioxol-5-yl-4-pyridin-2-yl-1H-imidazol-2-yl)benzamide] results in increased expression of REXO2 mRNA (PMID 27188386)
- [NOG protein co-treated with Phenylmercuric Acetate co-treated with the compound co-treated with 4-(5-benzo(1,3)dioxol-5-yl-4-pyridin-2-yl-1H-imidazol-2-yl)benzamide] results in increased expression of RFK mRNA (PMID 27188386)
- [NOG protein co-treated with Phenylmercuric Acetate co-treated with the compound co-treated with 4-(5-benzo(1,3)dioxol-5-yl-4-pyridin-2-yl-1H-imidazol-2-yl)benzamide] results in increased expression of RFTN1 mRNA (PMID 27188386)
- [NOG protein co-treated with Phenylmercuric Acetate co-treated with the compound co-treated with 4-(5-benzo(1,3)dioxol-5-yl-4-pyridin-2-yl-1H-imidazol-2-yl)benzamide] results in increased expression of RGCC mRNA (PMID 27188386)
- [NOG protein co-treated with Phenylmercuric Acetate co-treated with the compound co-treated with 4-(5-benzo(1,3)dioxol-5-yl-4-pyridin-2-yl-1H-imidazol-2-yl)benzamide] results in increased expression of RGL3 mRNA (PMID 27188386)
- [NOG protein co-treated with Phenylmercuric Acetate co-treated with the compound co-treated with 4-(5-benzo(1,3)dioxol-5-yl-4-pyridin-2-yl-1H-imidazol-2-yl)benzamide] results in increased expression of RGS20 mRNA (PMID 27188386)
- [NOG protein co-treated with Phenylmercuric Acetate co-treated with the compound co-treated with 4-(5-benzo(1,3)dioxol-5-yl-4-pyridin-2-yl-1H-imidazol-2-yl)benzamide] results in increased expression of RGS5 mRNA (PMID 27188386)
- [NOG protein co-treated with Phenylmercuric Acetate co-treated with the compound co-treated with 4-(5-benzo(1,3)dioxol-5-yl-4-pyridin-2-yl-1H-imidazol-2-yl)benzamide] results in increased expression of RGS7 mRNA (PMID 27188386)
- [NOG protein co-treated with Phenylmercuric Acetate co-treated with the compound co-treated with 4-(5-benzo(1,3)dioxol-5-yl-4-pyridin-2-yl-1H-imidazol-2-yl)benzamide] results in increased expression of RGS9 mRNA (PMID 27188386)
- [NOG protein co-treated with Phenylmercuric Acetate co-treated with the compound co-treated with 4-(5-benzo(1,3)dioxol-5-yl-4-pyridin-2-yl-1H-imidazol-2-yl)benzamide] results in increased expression of RHBDF1 mRNA (PMID 27188386)
- [NOG protein co-treated with Phenylmercuric Acetate co-treated with the compound co-treated with 4-(5-benzo(1,3)dioxol-5-yl-4-pyridin-2-yl-1H-imidazol-2-yl)benzamide] results in increased expression of RHOB mRNA (PMID 27188386)
- [NOG protein co-treated with Phenylmercuric Acetate co-treated with the compound co-treated with 4-(5-benzo(1,3)dioxol-5-yl-4-pyridin-2-yl-1H-imidazol-2-yl)benzamide] results in increased expression of RHOBTB3 mRNA (PMID 27188386)
- [NOG protein co-treated with Phenylmercuric Acetate co-treated with the compound co-treated with 4-(5-benzo(1,3)dioxol-5-yl-4-pyridin-2-yl-1H-imidazol-2-yl)benzamide] results in increased expression of RHOC mRNA (PMID 27188386)
- [NOG protein co-treated with Phenylmercuric Acetate co-treated with the compound co-treated with 4-(5-benzo(1,3)dioxol-5-yl-4-pyridin-2-yl-1H-imidazol-2-yl)benzamide] results in increased expression of RHOJ mRNA (PMID 27188386)
- [NOG protein co-treated with Phenylmercuric Acetate co-treated with the compound co-treated with 4-(5-benzo(1,3)dioxol-5-yl-4-pyridin-2-yl-1H-imidazol-2-yl)benzamide] results in increased expression of RHOQ mRNA (PMID 27188386)
- [NOG protein co-treated with Phenylmercuric Acetate co-treated with the compound co-treated with 4-(5-benzo(1,3)dioxol-5-yl-4-pyridin-2-yl-1H-imidazol-2-yl)benzamide] results in increased expression of RIOX2 mRNA (PMID 27188386)
- [NOG protein co-treated with Phenylmercuric Acetate co-treated with the compound co-treated with 4-(5-benzo(1,3)dioxol-5-yl-4-pyridin-2-yl-1H-imidazol-2-yl)benzamide] results in increased expression of RIPOR2 mRNA (PMID 27188386)
- [NOG protein co-treated with Phenylmercuric Acetate co-treated with the compound co-treated with 4-(5-benzo(1,3)dioxol-5-yl-4-pyridin-2-yl-1H-imidazol-2-yl)benzamide] results in increased expression of RLIG1 mRNA (PMID 27188386)
- [NOG protein co-treated with Phenylmercuric Acetate co-treated with the compound co-treated with 4-(5-benzo(1,3)dioxol-5-yl-4-pyridin-2-yl-1H-imidazol-2-yl)benzamide] results in increased expression of RNASE1 mRNA (PMID 27188386)
- [NOG protein co-treated with Phenylmercuric Acetate co-treated with the compound co-treated with 4-(5-benzo(1,3)dioxol-5-yl-4-pyridin-2-yl-1H-imidazol-2-yl)benzamide] results in increased expression of RND3 mRNA (PMID 27188386)
- [NOG protein co-treated with Phenylmercuric Acetate co-treated with the compound co-treated with 4-(5-benzo(1,3)dioxol-5-yl-4-pyridin-2-yl-1H-imidazol-2-yl)benzamide] results in increased expression of RNF128 mRNA (PMID 27188386)
- [NOG protein co-treated with Phenylmercuric Acetate co-treated with the compound co-treated with 4-(5-benzo(1,3)dioxol-5-yl-4-pyridin-2-yl-1H-imidazol-2-yl)benzamide] results in increased expression of RNF144B mRNA (PMID 27188386)
- [NOG protein co-treated with Phenylmercuric Acetate co-treated with the compound co-treated with 4-(5-benzo(1,3)dioxol-5-yl-4-pyridin-2-yl-1H-imidazol-2-yl)benzamide] results in increased expression of RNF217 mRNA (PMID 27188386)
- [NOG protein co-treated with Phenylmercuric Acetate co-treated with the compound co-treated with 4-(5-benzo(1,3)dioxol-5-yl-4-pyridin-2-yl-1H-imidazol-2-yl)benzamide] results in increased expression of RNF43 mRNA (PMID 27188386)
- [NOG protein co-treated with Phenylmercuric Acetate co-treated with the compound co-treated with 4-(5-benzo(1,3)dioxol-5-yl-4-pyridin-2-yl-1H-imidazol-2-yl)benzamide] results in increased expression of RNFT1 mRNA (PMID 27188386)
- [NOG protein co-treated with Phenylmercuric Acetate co-treated with the compound co-treated with 4-(5-benzo(1,3)dioxol-5-yl-4-pyridin-2-yl-1H-imidazol-2-yl)benzamide] results in increased expression of RPL27A mRNA (PMID 27188386)
- [NOG protein co-treated with Phenylmercuric Acetate co-treated with the compound co-treated with 4-(5-benzo(1,3)dioxol-5-yl-4-pyridin-2-yl-1H-imidazol-2-yl)benzamide] results in increased expression of RPRM mRNA (PMID 27188386)
- [NOG protein co-treated with Phenylmercuric Acetate co-treated with the compound co-treated with 4-(5-benzo(1,3)dioxol-5-yl-4-pyridin-2-yl-1H-imidazol-2-yl)benzamide] results in increased expression of RPS24 mRNA (PMID 27188386)
- [NOG protein co-treated with Phenylmercuric Acetate co-treated with the compound co-treated with 4-(5-benzo(1,3)dioxol-5-yl-4-pyridin-2-yl-1H-imidazol-2-yl)benzamide] results in increased expression of RPS27L mRNA (PMID 27188386)
- [NOG protein co-treated with Phenylmercuric Acetate co-treated with the compound co-treated with 4-(5-benzo(1,3)dioxol-5-yl-4-pyridin-2-yl-1H-imidazol-2-yl)benzamide] results in increased expression of RPS6KA2 mRNA (PMID 27188386)
- [NOG protein co-treated with Phenylmercuric Acetate co-treated with the compound co-treated with 4-(5-benzo(1,3)dioxol-5-yl-4-pyridin-2-yl-1H-imidazol-2-yl)benzamide] results in increased expression of RRAGC mRNA (PMID 27188386)
- [NOG protein co-treated with Phenylmercuric Acetate co-treated with the compound co-treated with 4-(5-benzo(1,3)dioxol-5-yl-4-pyridin-2-yl-1H-imidazol-2-yl)benzamide] results in increased expression of RRM2B mRNA (PMID 27188386)
- [NOG protein co-treated with Phenylmercuric Acetate co-treated with the compound co-treated with 4-(5-benzo(1,3)dioxol-5-yl-4-pyridin-2-yl-1H-imidazol-2-yl)benzamide] results in increased expression of RRN3P3 mRNA (PMID 27188386)
- [NOG protein co-treated with Phenylmercuric Acetate co-treated with the compound co-treated with 4-(5-benzo(1,3)dioxol-5-yl-4-pyridin-2-yl-1H-imidazol-2-yl)benzamide] results in increased expression of RTL5 mRNA (PMID 27188386)
- [NOG protein co-treated with Phenylmercuric Acetate co-treated with the compound co-treated with 4-(5-benzo(1,3)dioxol-5-yl-4-pyridin-2-yl-1H-imidazol-2-yl)benzamide] results in increased expression of RTN4 mRNA (PMID 27188386)
- [NOG protein co-treated with Phenylmercuric Acetate co-treated with the compound co-treated with 4-(5-benzo(1,3)dioxol-5-yl-4-pyridin-2-yl-1H-imidazol-2-yl)benzamide] results in increased expression of RUBCNL mRNA (PMID 27188386)
- [NOG protein co-treated with Phenylmercuric Acetate co-treated with the compound co-treated with 4-(5-benzo(1,3)dioxol-5-yl-4-pyridin-2-yl-1H-imidazol-2-yl)benzamide] results in increased expression of RUFY2 mRNA (PMID 27188386)
- [NOG protein co-treated with Phenylmercuric Acetate co-treated with the compound co-treated with 4-(5-benzo(1,3)dioxol-5-yl-4-pyridin-2-yl-1H-imidazol-2-yl)benzamide] results in increased expression of RUNX1T1 mRNA (PMID 27188386)
- [NOG protein co-treated with Phenylmercuric Acetate co-treated with the compound co-treated with 4-(5-benzo(1,3)dioxol-5-yl-4-pyridin-2-yl-1H-imidazol-2-yl)benzamide] results in increased expression of RUNX2 mRNA (PMID 27188386)
- [NOG protein co-treated with Phenylmercuric Acetate co-treated with the compound co-treated with 4-(5-benzo(1,3)dioxol-5-yl-4-pyridin-2-yl-1H-imidazol-2-yl)benzamide] results in increased expression of S100A10 mRNA (PMID 27188386)
- [NOG protein co-treated with Phenylmercuric Acetate co-treated with the compound co-treated with 4-(5-benzo(1,3)dioxol-5-yl-4-pyridin-2-yl-1H-imidazol-2-yl)benzamide] results in increased expression of S100A11 mRNA (PMID 27188386)
- [NOG protein co-treated with Phenylmercuric Acetate co-treated with the compound co-treated with 4-(5-benzo(1,3)dioxol-5-yl-4-pyridin-2-yl-1H-imidazol-2-yl)benzamide] results in increased expression of S100A14 mRNA (PMID 27188386)
- [NOG protein co-treated with Phenylmercuric Acetate co-treated with the compound co-treated with 4-(5-benzo(1,3)dioxol-5-yl-4-pyridin-2-yl-1H-imidazol-2-yl)benzamide] results in increased expression of S100A6 mRNA (PMID 27188386)
- [NOG protein co-treated with Phenylmercuric Acetate co-treated with the compound co-treated with 4-(5-benzo(1,3)dioxol-5-yl-4-pyridin-2-yl-1H-imidazol-2-yl)benzamide] results in increased expression of SAMD4A mRNA (PMID 27188386)
- [NOG protein co-treated with Phenylmercuric Acetate co-treated with the compound co-treated with 4-(5-benzo(1,3)dioxol-5-yl-4-pyridin-2-yl-1H-imidazol-2-yl)benzamide] results in increased expression of SAMD5 mRNA (PMID 27188386)
- [NOG protein co-treated with Phenylmercuric Acetate co-treated with the compound co-treated with 4-(5-benzo(1,3)dioxol-5-yl-4-pyridin-2-yl-1H-imidazol-2-yl)benzamide] results in increased expression of SAR1B mRNA (PMID 27188386)
- [NOG protein co-treated with Phenylmercuric Acetate co-treated with the compound co-treated with 4-(5-benzo(1,3)dioxol-5-yl-4-pyridin-2-yl-1H-imidazol-2-yl)benzamide] results in increased expression of SAT1 mRNA (PMID 27188386)
- [NOG protein co-treated with Phenylmercuric Acetate co-treated with the compound co-treated with 4-(5-benzo(1,3)dioxol-5-yl-4-pyridin-2-yl-1H-imidazol-2-yl)benzamide] results in increased expression of SBF2 mRNA (PMID 27188386)
- [NOG protein co-treated with Phenylmercuric Acetate co-treated with the compound co-treated with 4-(5-benzo(1,3)dioxol-5-yl-4-pyridin-2-yl-1H-imidazol-2-yl)benzamide] results in increased expression of SC5D mRNA (PMID 27188386)
- [NOG protein co-treated with Phenylmercuric Acetate co-treated with the compound co-treated with 4-(5-benzo(1,3)dioxol-5-yl-4-pyridin-2-yl-1H-imidazol-2-yl)benzamide] results in increased expression of SCEL mRNA (PMID 27188386)
- [NOG protein co-treated with Phenylmercuric Acetate co-treated with the compound co-treated with 4-(5-benzo(1,3)dioxol-5-yl-4-pyridin-2-yl-1H-imidazol-2-yl)benzamide] results in increased expression of SCIN mRNA (PMID 27188386)
- [NOG protein co-treated with Phenylmercuric Acetate co-treated with the compound co-treated with 4-(5-benzo(1,3)dioxol-5-yl-4-pyridin-2-yl-1H-imidazol-2-yl)benzamide] results in increased expression of SCN2A mRNA (PMID 27188386)
- [NOG protein co-treated with Phenylmercuric Acetate co-treated with the compound co-treated with 4-(5-benzo(1,3)dioxol-5-yl-4-pyridin-2-yl-1H-imidazol-2-yl)benzamide] results in increased expression of SCNN1A mRNA (PMID 27188386)
- [NOG protein co-treated with Phenylmercuric Acetate co-treated with the compound co-treated with 4-(5-benzo(1,3)dioxol-5-yl-4-pyridin-2-yl-1H-imidazol-2-yl)benzamide] results in increased expression of SDC2 mRNA (PMID 27188386)
- [NOG protein co-treated with Phenylmercuric Acetate co-treated with the compound co-treated with 4-(5-benzo(1,3)dioxol-5-yl-4-pyridin-2-yl-1H-imidazol-2-yl)benzamide] results in increased expression of SDC4 mRNA (PMID 27188386)
- [NOG protein co-treated with Phenylmercuric Acetate co-treated with the compound co-treated with 4-(5-benzo(1,3)dioxol-5-yl-4-pyridin-2-yl-1H-imidazol-2-yl)benzamide] results in increased expression of SDK1 mRNA (PMID 27188386)
- [NOG protein co-treated with Phenylmercuric Acetate co-treated with the compound co-treated with 4-(5-benzo(1,3)dioxol-5-yl-4-pyridin-2-yl-1H-imidazol-2-yl)benzamide] results in increased expression of SEC24D mRNA (PMID 27188386)
- [NOG protein co-treated with Phenylmercuric Acetate co-treated with the compound co-treated with 4-(5-benzo(1,3)dioxol-5-yl-4-pyridin-2-yl-1H-imidazol-2-yl)benzamide] results in increased expression of SEC31A mRNA (PMID 27188386)
- [NOG protein co-treated with Phenylmercuric Acetate co-treated with the compound co-treated with 4-(5-benzo(1,3)dioxol-5-yl-4-pyridin-2-yl-1H-imidazol-2-yl)benzamide] results in increased expression of SEC61A1 mRNA (PMID 27188386)
- [NOG protein co-treated with Phenylmercuric Acetate co-treated with the compound co-treated with 4-(5-benzo(1,3)dioxol-5-yl-4-pyridin-2-yl-1H-imidazol-2-yl)benzamide] results in increased expression of SELENOI mRNA (PMID 27188386)
- [NOG protein co-treated with Phenylmercuric Acetate co-treated with the compound co-treated with 4-(5-benzo(1,3)dioxol-5-yl-4-pyridin-2-yl-1H-imidazol-2-yl)benzamide] results in increased expression of SELENOP mRNA (PMID 27188386)
- [NOG protein co-treated with Phenylmercuric Acetate co-treated with the compound co-treated with 4-(5-benzo(1,3)dioxol-5-yl-4-pyridin-2-yl-1H-imidazol-2-yl)benzamide] results in increased expression of SEMA3C mRNA (PMID 27188386)
- [NOG protein co-treated with Phenylmercuric Acetate co-treated with the compound co-treated with 4-(5-benzo(1,3)dioxol-5-yl-4-pyridin-2-yl-1H-imidazol-2-yl)benzamide] results in increased expression of SEMA3E mRNA (PMID 27188386)
- [NOG protein co-treated with Phenylmercuric Acetate co-treated with the compound co-treated with 4-(5-benzo(1,3)dioxol-5-yl-4-pyridin-2-yl-1H-imidazol-2-yl)benzamide] results in increased expression of SEMA6A mRNA (PMID 27188386)
- [NOG protein co-treated with Phenylmercuric Acetate co-treated with the compound co-treated with 4-(5-benzo(1,3)dioxol-5-yl-4-pyridin-2-yl-1H-imidazol-2-yl)benzamide] results in increased expression of SEPTIN11 mRNA (PMID 27188386)
- [NOG protein co-treated with Phenylmercuric Acetate co-treated with the compound co-treated with 4-(5-benzo(1,3)dioxol-5-yl-4-pyridin-2-yl-1H-imidazol-2-yl)benzamide] results in increased expression of SERPINB2 mRNA (PMID 27188386)
- [NOG protein co-treated with Phenylmercuric Acetate co-treated with the compound co-treated with 4-(5-benzo(1,3)dioxol-5-yl-4-pyridin-2-yl-1H-imidazol-2-yl)benzamide] results in increased expression of SERPINB6 mRNA (PMID 27188386)
- [NOG protein co-treated with Phenylmercuric Acetate co-treated with the compound co-treated with 4-(5-benzo(1,3)dioxol-5-yl-4-pyridin-2-yl-1H-imidazol-2-yl)benzamide] results in increased expression of SERPINB9 mRNA (PMID 27188386)
- [NOG protein co-treated with Phenylmercuric Acetate co-treated with the compound co-treated with 4-(5-benzo(1,3)dioxol-5-yl-4-pyridin-2-yl-1H-imidazol-2-yl)benzamide] results in increased expression of SERPINE1 mRNA (PMID 27188386)
- [NOG protein co-treated with Phenylmercuric Acetate co-treated with the compound co-treated with 4-(5-benzo(1,3)dioxol-5-yl-4-pyridin-2-yl-1H-imidazol-2-yl)benzamide] results in increased expression of SERPINE2 mRNA (PMID 27188386)
- [NOG protein co-treated with Phenylmercuric Acetate co-treated with the compound co-treated with 4-(5-benzo(1,3)dioxol-5-yl-4-pyridin-2-yl-1H-imidazol-2-yl)benzamide] results in increased expression of SERPINI1 mRNA (PMID 27188386)
- [NOG protein co-treated with Phenylmercuric Acetate co-treated with the compound co-treated with 4-(5-benzo(1,3)dioxol-5-yl-4-pyridin-2-yl-1H-imidazol-2-yl)benzamide] results in increased expression of SERTAD2 mRNA (PMID 27188386)

Compound: dorsomorphin (MeSH C516138)
